Pathway: lipoprotein biosynthesis (diacylglyceryl transfer)
Organism: Listeria monocytogenes serotype 4b (strain CLIP80459)

Class: Protein modification

Member: Phosphatidylglycerol--prolipoprotein diacylglyceryl transferase, gene lgt (Lm4b_02451), UniProt C1KYP9, EC 2.5.1.145
  L-cysteinyl-[prolipoprotein] + a 1,2-diacyl-sn-glycero-3-phospho-(1'-sn-glycerol) = an S-1,2-diacyl-sn-glyceryl-L-cysteinyl-[prolipoprotein] + sn-glycerol 1-phosphate + H(+) [RHEA:56712]
  Location: Cell membrane; Multi-pass membrane protein
  Function: Catalyzes the transfer of the diacylglyceryl group from phosphatidylglycerol to the sulfhydryl group of the N-terminal cysteine of a prolipoprotein, the first step in the formation of mature lipoproteins.
  Evidence for the pathway: by sequence model
